Bem1p Stimulates Vacuole Fusion
GO-CAM causal activity model. Organism: Saccharomyces cerevisiae S288C.
Gene products: BEM1

Activities:
1. phosphatidylinositol-3-phosphate binding, enabled by BEM1 [direct assay: PMID 11557775]
   part of: positive regulation of vacuole fusion, non-autophagic [PMID 16854988]